plata_orig_xml (BioModels MODEL2408040005): AminoAcids GlySerMetabolism
Organism: an unnamed organism
8 reactions and 10 genes.

- ATP + L_Serine + tRNA_SeCys => AMP + Diphosphate + L Seryl tRNA Sec in the cytoplasm. Serine-tRNA ligase (EC 6.1.1.11), encoded by (PF07_0073) or (PFL0770w).
- ATP + L_Serine + tRNA_Ser => AMP + Diphosphate + L Seryl tRNA Ser in the cytoplasm. Serine-tRNA ligase (EC 6.1.1.11), encoded by (PF07_0073) or (PFL0770w).
- L_Serine + 5 6 7 8 Tetrahydrofolate <=> Glycine + H2O + 5 10 Methylenetetrahydrofolate in the cytoplasm. Glycine hydroxymethyltransferase, reversible (EC 2.1.2.1), encoded by PFL1720w.
- ATP + Glycine + tRNA_Gly => AMP + Diphosphate + glytrna in the cytoplasm. Glycyl-tRNA synthetase (EC 6.1.1.14), encoded by PF14_0198.
- 5 6 7 8 Tetrahydrofolate + ser_L <=> Glycine + H2O + 5 10 Methylenetetrahydrofolate in the mitochondria. Glycine hydroxymethyltransferase, reversible (EC 2.1.2.1), encoded by PFL1720w.
- Glycine + H + Succinyl_CoA => 5 Amino 4 oxopentanoate + CO2 + Coenzyme_A in the mitochondria. 5-aminolevulinate synthase (EC 2.3.1.37), encoded by PFL2210w.
- Glycine + NAD+ + 5 6 7 8 Tetrahydrofolate <=> CO2 + 5 10 Methylenetetrahydrofolate + Nicotinamide adenine dinucleotide reduced + Ammonium in the mitochondria. GLYCL_mt (EC 1.4.4.2, 2.1.2.10, 1.8.1.4), encoded by ((PF13_0345) or (MAL13P1.390) or (PF14_0497)) and (PFL1550w) and (PF11_0339).
- ser_L + thf <=> H2O + gly + mlthf in the apicoplast. GHMT2r_ap (EC 2.1.2.1), encoded by PFL1720w.